thyme oil
Homo sapiens, Comparative Toxicogenomics Database, MeSH C000713830

Thyme oil results in decreased expression of protein:
- BCL2, BIRC2, BIRC3, BIRC5, CAT, HIF1A, PON2, XIAP (PMID 37775061)

Thyme oil results in increased expression of mRNA:
- BAX, GPX1, HMOX1, NFE2L2, TP53 (PMID 37775061)

Thyme oil results in increased expression of protein:
- BAX, DIABLO, TNFRSF1A (PMID 37775061)

Thyme oil results in decreased expression of mRNA:
- BCL2, BIRC5, XIAP (PMID 37775061)

Thyme oil results in increased cleavage of protein:
- CASP3 (PMID 37775061)

Thyme oil results in increased phosphorylation of protein:
- TP53 (PMID 37775061)

Effects on cell and tissue processes:
- thyme oil results in increased negative regulation of cell migration, in MDA-MB-231 Cells (PMID 37775061)
- thyme oil results in increased negative regulation of mitochondrial membrane potential, in MDA-MB-231 Cells (PMID 37775061)
- thyme oil results in increased positive regulation of apoptotic process, in MDA-MB-231 Cells (PMID 37775061)
- thyme oil results in increased positive regulation of lipid catabolic process, in MDA-MB-231 Cells (PMID 37775061)
- Acetylcysteine inhibits the reaction [thyme oil results in increased positive regulation of reactive oxygen species biosynthetic process], in MDA-MB-231 Cells (PMID 37775061)
- thyme oil results in increased positive regulation of reactive oxygen species biosynthetic process, in MDA-MB-231 Cells (PMID 37775061)
